Mannose
Bos taurus, Comparative Toxicogenomics Database, MeSH D008358

Interactions in context:
- GUSB protein results in increased hydrolysis of Mannose (PMID 14701853)
